# S-adenosyl-L-methionine:N-demethylindolmycin N-methyltransferase
KEGG reaction R11534

Equation:
S-Adenosyl-L-methionine + N-Demethylindolmycin <=> S-Adenosyl-L-homocysteine + Indolmycin

Compounds:
S-Adenosyl-L-methionine (C00019, C15H22N6O5S)
S-Adenosyl-L-homocysteine (C00021, C14H20N6O5S)
N-Demethylindolmycin (C21443, C13H13N3O2)
Indolmycin (C21444, C14H15N3O2)

Substrate-product pairs:
N-Demethylindolmycin / Indolmycin (RC03467)

Enzymes:
N-demethylindolmycin N-methyltransferase (EC 2.1.1.328)

Orthologs:
N-demethylindolmycin N-methyltransferase (ind7, K21282)

Cross-references:
RHEA: 24729
